MNXR143287: 1 phosphatidylinositol 3 kinase (yeast specific)

Reaction: Phosphatidyl 1D myo inositol (yeast specific) (MNXM2273) + 100 ATP (MNXM3) = 100 ADP (MNXM40333) + Phosphatidyl 1D myo 3 inositol (yeast specific) (MNXM5893)
Not balanced or not checked.
Compounds:
- Phosphatidyl 1D myo inositol (yeast specific) (MNXM2273; biggM:ptd1ino_SC)
- ATP (MNXM3; chebi:30616), C10H12N5O13P3, charge -4, SMILES NC1=NC=NC2=C1N=CN2[C@@H]1O[C@H](COP(=O)([O-])OP(=O)([O-])OP(=O)([O-])[O-])[C@@H](O)[C@H]1O
- ADP (MNXM40333; chebi:456216), C10H12N5O10P2, charge -3, SMILES NC1=NC=NC2=C1N=CN2[C@@H]1O[C@H](COP(=O)([O-])OP(=O)([O-])[O-])[C@@H](O)[C@H]1O
- Phosphatidyl 1D myo 3 inositol (yeast specific) (MNXM5893; biggM:ptd3ino_SC)

The same reaction in each source database:
- BiGG PIN3K_SC (1 phosphatidylinositol 3 kinase (yeast specific)): ADP C10H12N5O10P2 + H+ + 0.01 Phosphatidyl 1D myo 3 inositol  yeast specific C4140H7544O1600P200 = ATP C10H12N5O13P3 + 0.01 Phosphatidyl 1D myo inositol  yeast specific C4140H7644O1300P100
